Pathway figure: Calcineurin-NFAT signaling pathway
Paper: Plumbing the depths of urinary tract obstruction by using murine models. Feng Chen. Organogenesis. 2009 Jan-Mar;5(1):297-305. PMC2659371, Figure 1
Possible Homo sapiens genes, matched automatically to the figure's text: GSK3A, PPP3R1, MAPK14, NFATC3, MAPK9, GSK3B, PPP3R2, PPP3CA, MAPK11, MAPK10, PPP3CC, PPP3CB, MAPK8, NFATC4, NFAT5, MAPK1, MAPK3, RASA1, MAPK12, NFATC1, MAPK13, NFATC2

Caption: The Calcineurin-NFAT signaling pathway. Calcineurin is a calcium-dependent serine-threonine phosphatase. Calcineurin has a catalytic subunit “A” and a regulatory subunit “B”. Both of these subunits are indispensible for calcineurin activity. The activity of calcineurin can be inhibited by a number of intrinsic and pharmacological inhibitors, such as Cyclosporin A (CsA) and FK506. The increase in cytoplasmic calcium level can be triggered by many factors, including the activation of a diverse set of cell surface receptors, ion channels and even gap junctions. Intracellular calcium increase leads to the activation of calcineurin. Activated calcineurin dephosphorylates its substrates, including the NFATc transcription factors. The dephosphorylated NFATc proteins translocate from the cytoplasm to the nucleus to regulate the transcription of their target genes. The regulation of transcription by NFATc proteins requires nuclear partners (NFATn). These nuclear partners can be different for different target genes and in different cells. These nuclear partners are usually activated by a different set of receptors on the cell surface.
